MNXR162285: Phosphatidic acid phosphatase(C16:0,C18:0)

Reaction: Diacylglycerol(plasmodium,C16:0,C18:0) + phosphate = Phosphatidic acid(plasmodium,C16:0,C18:0) + H2O
Not balanced or not checked.
Compounds:
- Diacylglycerol(plasmodium,C16:0,C18:0) (MNXM1092764; biggM:dag_pf_16_0_18_0)
- phosphate (MNXM9; chebi:43474), HO4P, charge -2, SMILES [H]OP(=O)([O-])[O-]
- Phosphatidic acid(plasmodium,C16:0,C18:0) (MNXM1093596; biggM:pa_pf_16_0_18_0)
- H2O (WATER; mnx:WATER), H2O, charge 0, SMILES [H]O[H]

The same reaction in each source database:
- BiGG PPAP_16_0_18_3 (Phosphatidic acid phosphatase(C16:0,C18:0)): Phosphate + Diacylglycerol(plasmodium,C16:0,C18:0) = H2O H2O + Phosphatidic acid(plasmodium,C16:0,C18:0)
